A KEGG ortholog group

## Functional classification
KEGG Orthology (KO) > Brite Hierarchies > Protein families: signaling and cellular processes > Prokaryotic defense system
Prokaryotic defense system > Toxin-antitoxin system (TA system) > Type II TA system > VapC-VapB

This ortholog is antitoxin VapB17.
KEGG ortholog K28259
Symbol: vapB17

## Genes in model organisms
Mycobacterium tuberculosis H37Rv: vapB17

## References
Pandey DP and Gerdes K. Toxin-antitoxin loci are highly abundant in free-living but lost from host-associated prokaryotes. Nucleic Acids Res 33:966-76 (2005) doi:10.1093/nar/gki201
